# pyrin and HIN domain-containing protein 1
KEGG ortholog K28930
Symbol: PYHIN1

## Genes in model organisms
Homo sapiens (human): PYHIN1
